A human signalling or metabolic network element (an asterisk marks a variant)

Definition:
F9 -- F11a -> F9a -> (F9a+F8a)

Steps:
1) F9 is converted or moved to F9a (Coagulation factor IXa) by F11a (Coagulation factor XIa).
2) F9a leads to (F9a+F8a) (Coagulation factor IXa+Coagulation factor VIIIa).

Metabolites:
- Coagulation factor XIa (C03262)
- Coagulation factor IXa (C03259)
- Coagulation factor VIIIa (C04001)

Genes:
- F9; coagulation factor IX (GeneID 2158)

Name of this network: Intrinsic pathway of coagulation cascade, F9 activation
KEGG network element N01508, Homo sapiens
Type: Reference

Network maps:
- Coagulation cascade (nt06514)

Pathways:
- Complement and coagulation cascades (hsa04610)

References:
- Palta S et al. Overview of the coagulation system. Indian J Anaesth 58:515-23 (2014) doi:10.4103/0019-5049.144643
